Septin5 (MGI:MGI:1195461)
Organism: Mus musculus
Type: Gene Ontology causal activity model

Annotated activities:
- Septin5 has protein binding; input Septin2 [PMID 11739749]
- Septin5 has protein binding; input Septin7 [PMID 11739749]
- Septin5 has protein binding; input Septin7; occurs in cerebral cortex neuron [PMID 24113571]
Other statements:
- Septin5 (located in axon terminus (part of globus pallidus; part of neuron)) [PMID 11064363]
- Septin5 (located in axon terminus (part of thalamus; part of neuron)) [PMID 11064363]
- Septin5 (located in cell cortex (part of neuron; part of cerebellar cortex)) [PMID 11064363]
- Septin5 (located in synapse) [PMID 11739749]
- Septin5 (located in synaptic vesicle (part of globus pallidus; part of neuron)) [PMID 11064363]
- Septin5 (located in synaptic vesicle (part of neuron; part of thalamus)) [PMID 11064363]
- Septin5 (located in terminal bouton (part of globus pallidus; part of neuron)) [PMID 11064363]